Reaction: a 4-saturated (2E)-enoyl-CoA (MNXM728526) + H2O (WATER) = a 4-saturated-(3S)-3-hydroxyacyl-CoA (MNXM729188)
Not balanced or not checked.

The same reaction in each source database:
- MetaCyc: a 2,3,4-saturated (3S)-3-hydroxyacyl-CoA <=> a (2E)-2-enoyl-CoA + H2O
- MetaCyc: a short-chain (3S)-3-hydroxyacyl-CoA <=> a short-chain (2E)-2-enoyl-CoA + H2O

Names: short-chain-enoyl-CoA hydratase; enoyl-CoA hydratase
EC numbers: 4.2.1.150 (short-chain-enoyl-CoA hydratase); 4.2.1.17 (enoyl-CoA hydratase)
Source identifiers: MetaCyc ENOYL-COA-HYDRAT-RXN, MetaCyc RXN-15014
MetaNetX MNXR147747
